Relations of Homo sapiens TBCK in Comparative Toxicogenomics Database, through Pathway Commons

TBCK is affected by Arsenic [PMID 25304211]; FR900359 [PMID 37730182]; atrazine [PMID 22378314]; benzene [PMID 19162166]; benzo[a]pyrene [PMID 20106945, 21632981]; bisphenol F [PMID 31601247]; butanal [PMID 26079696]; chromium(6+) [PMID 30690063]; copper(II) sulfate [PMID 19549813]; doxorubicin [PMID 29803840]; formaldehyde [PMID 23649840]; fulvestrant [PMID 31601247]; methylmercury chloride [PMID 28001369]; paracetamol [PMID 21420995]; potassium chromate [PMID 22714537]; quercetin [PMID 21632981]; silicon dioxide [PMID 25895662]; sodium arsenite [PMID 28595984, 34032870]; sunitinib [PMID 31533062].